Reaction: Solanidine <=> Solanine
KEGG reaction R12849

Equation
Solanidine <=> Solanine

Compounds
- Solanidine (C06543, C27H43NO)
- Solanine (C10820, C45H73NO15)

Pathways
- Biosynthesis of various alkaloids (map00996)

Comment
- glycosylation
- unclear reaction
